fatty acid α-oxidation I (plants)

Organisms with evidence: Arabidopsis thaliana, Cucumis sativus, Nicotiana tabacum, Pisum sativum, Solanum tuberosum
Source: PlantCyc 17.0

Identifier: PWY-2501
Pathway class: Fatty Acid Degradation
Expected taxonomic range: Embryophyta; Metazoa
References: PMID 12432929, 10938370, 10455113, 14522973, 12060227

Summary:
Although β-oxidation is the major route for fatty acid degradation, fatty acids can also be subject to α- and ω-oxidation. In α-oxidation, a fatty acid is oxidized at the α-position (C-2) to give rise to a 2-hydroperoxy fatty acid. 2-hydroperoxy fatty acids are chemically unstable and are quickly converted to chain-shortened (by one carbon) fatty aldehydes through decarboxylation, or to 2-hydroxy fatty acids. The chain-shortened fatty aldehydes are further oxidized to free fatty acids which can enter the next round of α-oxidation. The conversion of the intermediate 2(R)-hydroperoxy fatty acids to 2(R)-hydroxy fatty acids may be spontaneous or catalyzed by a peroxidase[PMID 12432929]. The 70 kDa subunit of pea α-dioxygenase was shown possess such a peroxidase activity[PMID 10938370]. Similarly, the conversion of the chain-shortened aldehydes to corresponding fatty acids may be spontaneous or catalyzed by a NAD+ oxidoreductase. The 50 kDa subunit of pea α-dioxygenase was shown to have an aldehyde dehydrogenase activity with NAD+. Both polysaturated and unsaturated fatty acids are effective substrates in the pathway. Among the tested ones are laurate, palmitate, stearate, oleate, linoleate, linolenate, and arachidonate. In animal and human, α-oxidation is important to degrade β-methyl branched fatty acids which cannot be degraded through β-oxidation. The physiological role of fatty acid α-oxidation in plants is not clear. It is expected to be involved in chlorophyll/phytol degradation. It has also been suggested that the pathway may be related to seed germination (in the case of pea where α-dioxygenase is induced only during seed germination[PMID 10938370]) and plant response to wounding and plant-pathogen interactions (in the case of tobacco and Arabidopsis where α-dioxygenase is induced upon pathogen attack[PMID 14522973][PMID 12060227]).

Steps:
1. a fatty acid + dioxygen => a (2R)-2-hydroperoxyfatty acid (EC 1.13.11.92; RXN-4121)
   enzyme: fatty acid α-dioxygenase [Arabidopsis thaliana], encoded by DOX2 (AT1G73680); evidence: PMID 19759339. Note: DOX2 can act on a number of different saturated and unsaturated fatty acids in enzyme assays of various lengths, ranging from C14:0 (tetradecanoate) and C18:3 (linoleate) and very long chain fatty acids like C30:0. It shows a preference for C14:0 (tetradecanoate), C18:1 (oleate), C18:2 (linoleate), and C18:3 (linoleate). Although it is found in a different phylogenetic clade from DOX1, it shows similar fatty acid α-dioxygenase activity.
   enzyme: fatty acid α-dioxygenase [Arabidopsis thaliana], encoded by AT3G01420; evidence: PMID 15100225, 10455113. Note: The Arabidopsis fatty acid alpha-dioxygenase was shown a heme-protein which contains 1 mol of heme per monomer of the enzyme. Heme tightly, but non-covalently binds to the protein. His-389 is the proximal heme ligand and His-163 is a distal heme pocket residue. Unlike the pea alpha-dioxygenase, the Arabidopsis enzyme does not have peroxidase or aldehyde oxidoreductase activity.
   enzyme: fatty acid α-dioxygenase [Pisum sativum], gene not recorded; evidence: PMID 10938370. Note: The pea fatty acid alpha-dioxygenase has two subunits. The 70-kDa subunit has both oxygenase function and peroxidase function that can convert a fatty acid to a 2-hydroperoxy fatty acid, and subsequently to a 2-hydroxy fatty acid. The 50-kDa subunit has a NAD+ oxidoreductase activity which can convert the chain shortened fatty aldehyde to a free fatty acid. The multiple catalytic activities possessed by the pea fatty acid alpha-dioxygenase support all the previously proposed steps of the alpha-oxidation pathway in plants.
   follows step 3
2. a (2R)-2-hydroperoxyfatty acid + H+ => a fatty aldehyde + CO2 + H2O (RXN-4122; spontaneous)
3. a fatty aldehyde + NAD+ + H2O => a fatty acid + NADH + 2 H+ (EC 1.2.1.3; RXN-4142)
   enzyme: aldehyde dehydrogenase (NAD+) [Arabidopsis thaliana], encoded by AT1G44170; evidence: PMID 24463048
   enzyme: fatty aldehyde dehydrogenase [Pisum sativum], gene not recorded; evidence: PMID 10938370. Note: The pea fatty acid alpha-dioxygenase has two subunits. The 70-kDa subunit has both oxygenase function and peroxidase function that can convert a fatty acid to a 2-hydroperoxy fatty acid, and subsequently to a 2-hydroxy fatty acid. The 50-kDa subunit has a NAD+ oxidoreductase activity which can convert the chain shortened fatty aldehyde to a free fatty acid. The multiple catalytic activities possessed by the pea fatty acid alpha-dioxygenase support all the previously proposed steps of the alpha-oxidation pathway in plants.
4. a (2R)-2-hydroperoxyfatty acid + a reduced two electron carrier => a (2R)-2-hydroxyfatty acid + H2O + an oxidized electron carrier (RXN-4141)
   enzyme: 2-hydroperoxy fatty acid peroxidase [Pisum sativum], gene not recorded; evidence: PMID 10938370. Note: The pea fatty acid alpha-dioxygenase has two subunits. The 70-kDa subunit has both oxygenase function and peroxidase function that can convert a fatty acid to a 2-hydroperoxy fatty acid, and subsequently to a 2-hydroxy fatty acid. The 50-kDa subunit has a NAD+ oxidoreductase activity which can convert the chain shortened fatty aldehyde to a free fatty acid. The multiple catalytic activities possessed by the pea fatty acid alpha-dioxygenase support all the previously proposed steps of the alpha-oxidation pathway in plants.
   follows step 1

Genes (3): DOX2, AT3G01420, AT1G44170
